MNXR205788: reaction in the MetaNetX namespace

Reaction: D-glucuronate (MNXM1105765) + hesperetin-7-O-glucuronide (MNXM126440) = Hesperetin 3',7-O-diglucuronide (MNXM126435) + H2O (WATER)
Not balanced or not checked.

The same reaction in each source database:
- VMH HST_37_DIGLC_GLCAASE: Water + Hesperetin 3,7-Diglucuronide => D-glucuronate + Hesperetin 7-O-Glucuronide (Aglycone Of Hesperidin)
- VMH HST_37_DIGLC_GLCAASEe: Water + Hesperetin 3,7-Diglucuronide => D-glucuronate + Hesperetin 7-O-Glucuronide (Aglycone Of Hesperidin)
- VMH HST_37_DIGLC_GLCAASEepp: Water + Hesperetin 3,7-Diglucuronide => D-glucuronate + Hesperetin 7-O-Glucuronide (Aglycone Of Hesperidin)
